Pathway figure: Interaction of CLL cells and the lymph node microenvironment
Paper: Transcriptome characterization by RNA sequencing identifies a major molecular and clinical subdivision in chronic lymphocytic leukemia. Pedro G. Ferreira, et al. Genome Res. 2014 Feb;24(2):212-226. PMC3912412, F6
Text mining of the figure suggests these Homo sapiens genes: CD22, IL1B, IL4R, TNFAIP3, TNF, FCGR2B, CD83, CD72, DUSP4, DUSP2, DUSP1, C2, CXCR5, FOSB, FOS, JUNB, JUND

Caption: Interaction of CLL cells and the lymph node microenvironment. Stimulation of the BCR complex and other receptor and cell surface genes (CD79B, CD22, CD83, FCRG2B) leads to downstream changes in regulation. Affected genes such as those of the DUSP family, involved in the regulation of the MAPK pathway, may explain transcriptional differences observed for this pathway. Up-regulation of transcriptional regulators, like FOS and JUN, may trigger proliferation and inflammation processes that could be at the origin of C2 cells. Other genes involved in cell–cell signaling are also up-regulated in C2.
